Lmf1 (MGI:MGI:1923733)
GO-CAM causal activity model. Organism: Mus musculus.

Annotated activities:
- Lmf1 acts causally upstream of or within positive regulation of lipoprotein lipase activity (input Lpl) [PMID 19471043, PMID 3972797, PMID 6857276]
- Lmf1 acts causally upstream of or within positive regulation of lipoprotein lipase activity (input Tcrd-V5T) [PMID 17994020]
- Lmf1 acts causally upstream of or within positive regulation of lipoprotein lipase activity [PMID 2211673]
- Lmf1 acts causally upstream of or within protein maturation (input Lpl) [PMID 17994020]
- Lmf1 acts causally upstream of or within endoplasmic reticulum to Golgi vesicle-mediated transport [PMID 8694753]
- Lmf1 acts causally upstream of or within regulation of triglyceride metabolic process [PMID 6857276]
- Lmf1 acts causally upstream of or within protein secretion [PMID 11714855]
- Lmf1 acts causally upstream of or within regulation of cholesterol metabolic process [PMID 6857276]
- Lmf1 acts causally upstream of or within chylomicron remnant clearance (occurs in blood) [PMID 6857276]
- Lmf1 acts causally upstream of or within glycoprotein biosynthetic process [PMID 8694753]
- Lmf1 has protein binding; input Lipc [PMID 19783858]
- Lmf1 has protein binding; input Lpl [PMID 19783858]
Other statements:
- Lmf1 (located in endoplasmic reticulum membrane) [PMID 19783858]